Nitrogen metabolism in Escherichia coli
Subsystem of Escherichia coli str. B substr. BL21(DE3) (BioModels MODEL2408040002), a genome-scale metabolic model of Escherichia coli. It holds 7 reactions and 10 genes.
The model assigns no subsystems; reactions are grouped by the KEGG pathway of their KEGG reaction, so a group may be only a fragment of its pathway.

1. HCO3 equilibration reaction, EC 4.2.1.1
   CO2 + H2O ⇌ H+ + Bicarbonate  (cytosol)
   Genes: can or cynT
   Rhea 10748, 10749; KEGG R00132, R10092; MetaNetX MNXR100482

2. Nitrite Reductase (NADH), EC 1.7.1.15, 1.7.1.4
   5 H+ + 3 Nicotinamide adenine dinucleotide - reduced + Nitrite → 2 H2O + 3 Nicotinamide adenine dinucleotide + Ammonium  (cytosol)
   Genes: nirD and nirB
   Rhea 24628, 24629; KEGG R00787; MetaNetX MNXR102062

3. NADH:flavorubredoxin oxidoreductase, EC 1.7.1.14
   H+ + Nicotinamide adenine dinucleotide - reduced + 2 Nitric oxide → H2O + Nitrous oxide + Nicotinamide adenine dinucleotide  (cytosol)
   Genes: norW and norV
   Rhea 29607, 29608; KEGG R02492; MetaNetX MNXR101954

4. Carbamate deaminase, EC 3.5.1.110, 4.2.1.104
   Carbamate + 2 H+ → CO2 + Ammonium  (cytosol)
   Genes: none (spontaneous)
   Rhea 15649, 15650; KEGG R07316; MetaNetX MNXR96481

5. Glutamate dehydrogenase (NADP), EC 1.4.1.13, 1.4.1.3, 1.4.1.4
   L-Glutamate + H2O + Nicotinamide adenine dinucleotide phosphate ⇌ 2-Oxoglutarate + H+ + Nicotinamide adenine dinucleotide phosphate - reduced + Ammonium  (cytosol)
   Genes: gdhA or (gltD and gltB)
   Rhea 11612, 11613; KEGG R00248; MetaNetX MNXR100086

6. Glutamate synthase (NADPH), EC 1.4.1.13
   2-Oxoglutarate + L-Glutamine + H+ + Nicotinamide adenine dinucleotide phosphate - reduced → 2 L-Glutamate + Nicotinamide adenine dinucleotide phosphate  (cytosol)
   Genes: gltD and gltB
   Rhea 15501, 15502; KEGG R00114; MetaNetX MNXR100291

7. Glutamine synthetase, EC 6.3.1.2
   ATP + L-Glutamate + Ammonium → ADP + L-Glutamine + H+ + Phosphate  (cytosol)
   Genes: glnA
   Rhea 16169, 16170; KEGG R00253; MetaNetX MNXR100024

Genes: can, cynT, nirD, nirB, norW, norV, gdhA, gltD, gltB, glnA